Possible Mus musculus genes, matched automatically to the figure's text: Tlr4, fm, Plcg2

Caption: Negative regulation of TLR4 signaling by BCAP and PLCγ2. A, MD2/LPS binding to the TLR4 ectodomain enables the recruitment of a cytosolic signalosome comprising the PIP2-linked adaptor MAL/TIRAP and the Myddosome (MyD88 and interleukin-1 receptor-associated kinase (IRAK) kinases), which interact with the receptor TIR domains. The flux, F, through this pathway stimulates the production of NFκB. B, PLCγ2-linked BCAP cleaves PIP2 to DAG and IP3, which deprives MAL/TIRAP of its membrane anchor. Additionally, PI3K further depletes PIP2 by converting it to PIP3. MAL/TIRAP is still capable of interacting with PIP3, but it is inactive presumably because it can no longer recruit the Myddosome. The net result is a reduction in flux, (F − m), and thus negative regulation, of the MD2/LPS-induced stimulation of TLR4. IP3 produced by PLCγ2 cleavage of PIP2 stimulates calcium release from the endoplasmic reticulum (ER), which in turn drives the internalization of TLR4 into endosomal compartments, leading to the production of interferon regulatory factors (IRFs).
Paper: Structure of the Toll/Interleukin-1 Receptor (TIR) Domain of the B-cell Adaptor That Links Phosphoinositide Metabolism with the Negative Regulation of the Toll-like Receptor (TLR) Signalosome. Samer Halabi, et al. J Biol Chem. 2017 Jan 13;292(2):652-660. PMC5241739, F6
Pathway figure: Negative regulation of TLR4 signaling by BCAP and PLCG2
